Regulon: AgaR regulon
Organism: Escherichia coli K-12 MG1655
Source: RegulonDB 14.5
Regulator type: transcription factor
Targets: 11 genes (0 activated, 11 repressed, 0 both)
Site symmetry: direct-repeat
Sequences: binding site in capitals, flanks in lower case
"N-acetylgalactosamine repressor," AgaR, negatively controls the expression of the aga gene cluster, which is involved in transport and catabolism of N-acetylgalactosamine and d-galactosamine. It is negatively autoregulated and coordinately represses transcription of the divergent agaZVWEFA operon, which is related to transport and degradation of N-acetylgalactosamine. This repressor responds to N-acetylgalactosamine and d-galactosamine in the medium. As a member of the DeoR/GlpR family of transcriptional regulators AgaR features an N-terminal domain containing a helix-turn-helix motif and a C-terminal domain that includes the key residues involved in co-inducer recognition and oligomerization. In accordance with other helix-turn-helix DNA-binding repressors, AgaR may bind to DNA as a tetramer. Although AgaR represses transcription it appears to be able to stabilize the RNApol, but it causes a slow rate of promoter escape AgaR binds in tandem to several repeat sequences in the intergenic regions of agaZp, agaRp, and agaSp to repress transcription by overlapping the -35 and -10 boxes.
Encoded by: agaR
Also called: YhaW; AgaR
Active forms: AgaR

Regulated transcription units and genes:
- kbaZ-agaVWA (promoter kbaZp, sigma70): kbaZ, D-tagatose 6-phosphate 4-epimerase 1; agaV, N-acetyl-D-galactosamine specific PTS enzyme IIB component; agaW, N-acetyl-D-galactosamine specific PTS truncated enzyme IIC component; agaA, putative truncated N-acetylgalactosamine-6-phosphate deacetylase
    repressor, site tttcagtgacTTTCATTATGTTTCTTTTGTgaatcagatc at -75.5 from the transcription start; strong evidence (a person inferred or reviewed a computer inference of sequence function based on similarity to a consensus sequence.; binding of purified proteins; gene expression analysis; high-throughput dna affinity purification (dap) sequencing). PMID 14731281, 34824476
    repressor, site aaccattatcTTTCGTTTTATTTTTATCTCaccatgacgc at -31.5 from the transcription start; strong evidence (a person inferred or reviewed a computer inference of sequence function based on similarity to a consensus sequence.; binding of purified proteins; gene expression analysis). PMID 14731281
    repressor, site tgacgcagtaTCAACTGAAACAAAACGAAAgattaatatc at 3.5 from the transcription start; strong evidence (a person inferred or reviewed a computer inference of sequence function based on similarity to a consensus sequence.; binding of purified proteins; gene expression analysis). PMID 14731281
- agaR (promoter agaRp, sigma70): agaR, DNA-binding transcriptional repressor AgaR
    repressor, site tgggcttgcaTTTGCTTAATAGAAAGGCGTtaataggcaa at -19.5 from the transcription start; strong evidence (a person inferred or reviewed a computer inference of sequence function based on similarity to a consensus sequence.; binding of purified proteins; gene expression analysis; high-throughput dna affinity purification (dap) sequencing). PMID 14731281, 34824476
    repressor, site cgttaataggCAAAACGAAATGAAACGAAAgttttacgaa at 8.5 from the transcription start; strong evidence (a person inferred or reviewed a computer inference of sequence function based on similarity to a consensus sequence.; binding of purified proteins; gene expression analysis; high-throughput dna affinity purification (dap) sequencing). PMID 14731281, 34824476
- agaSYBCDI (promoter agaSp, sigma70): agaS, putative galactosamine-6-phosphate deaminase/isomerase; kbaY, tagatose-1,6-bisphosphate aldolase 1; agaB, galactosamine-specific PTS enzyme IIB component; agaC, galactosamine-specific PTS enzyme IIC component; agaD, galactosamine-specific PTS enzyme IID component; agaI, putative deaminase AgaI
    repressor, site ctggattcagGGTCAATTAGCTTCGTTTTGatagtttgct at -274.5 from the transcription start; strong evidence (a person inferred or reviewed a computer inference of sequence function based on similarity to a consensus sequence.; binding of purified proteins; gene expression analysis). PMID 14731281
    repressor, site ccgtaaggccTTTCTTTTTCTTTCGTTTTGatctgtgcag at -211.5 from the transcription start; strong evidence (a person inferred or reviewed a computer inference of sequence function based on similarity to a consensus sequence.; binding of purified proteins; gene expression analysis; high-throughput dna affinity purification (dap) sequencing). PMID 14731281, 34824476
    repressor, site gcatccagcaATCCCTTTTGCTTCCTTTATcttttctttc at -94.5 from the transcription start; strong evidence (a person inferred or reviewed a computer inference of sequence function based on similarity to a consensus sequence.; binding of purified proteins; gene expression analysis). PMID 14731281
    repressor, site cgatcacaaaTTTCGTTTTATTTCTTTTTTctccattgaa at -52.5 from the transcription start; strong evidence (a person inferred or reviewed a computer inference of sequence function based on similarity to a consensus sequence.; binding of purified proteins; gene expression analysis). PMID 14731281
    repressor, site tccattgaacTTTCAGTTTCTTTTCTATAGattttaatca at -21.5 from the transcription start; strong evidence (a person inferred or reviewed a computer inference of sequence function based on similarity to a consensus sequence.; binding of purified proteins; gene expression analysis; high-throughput dna affinity purification (dap) sequencing). PMID 14731281, 34824476
    repressor, site aaagacatcaCCAAGTGAAATGAAACGAAAggcaagtgaa at 22.5 from the transcription start; strong evidence (a person inferred or reviewed a computer inference of sequence function based on similarity to a consensus sequence.; binding of purified proteins; gene expression analysis). PMID 14731281
